Relations of Homo sapiens PLAAT5 in HumanCyc, through Pathway Commons
These relations were computed from reaction records, so a cited paper may support only one of the underlying steps.

PLAAT5 catalyses a step that follows the step catalysed by CEPT1 [PMID 10191259, 10893425, 12216837, 12221122, 17132865, 19000777 and 3 more]; CHPT1 [PMID 19000777]; LPCAT1 [PMID 16243729, 16704971, 16864775, 17182612, 18195019, 18458083 and 5 more]; LPCAT2 [PMID 16243729, 16704971, 16864775, 17182612, 18195019, 18458083 and 5 more]; LPCAT3 [PMID 16243729, 16704971, 16864775, 17182612, 18195019, 18287005 and 8 more]; LPCAT4 [PMID 16243729, 16704971, 16864775, 17182612, 18195019, 18287005 and 8 more]; PEDS1 [PMID 4150797, 24747663]; PISD [PMID 19000777]; PTDSS2 [PMID 19000777, 19014349]; SELENOI [PMID 10191259, 10893425, 12216837, 12221122, 17132865, 19000777 and 3 more].